Reaction class: C1b-C1x:O2b+*-*+C1z:C1c-C5x; C1c-C1x:O1a-*:C1c+C5a-C2y+C1z; C1c-C2y:*-*:C1c+C1c+O1a-C1x+C2y+O1a; C1c-C2y:*-*:C1c+C1c+O1a-C2y+C5x+O1a; C1c-C5x:*-*:C1b+C1c+O1a-C1x+C2y+O5x; C5a-C1z:*-C1x:C1b+C1c+O5a-C1b+C1x+O1a
KEGG reaction class RC03414 (atom-type changes at the reaction centre, the different atoms and the matched atoms)

[Substrate-product pairs]
Sedoheptulose 7-phosphate / Demethyl-4-deoxygadusol

[Reactions]
Sedoheptulose 7-phosphate <=> Demethyl-4-deoxygadusol + Orthophosphate + H2O (R11326)
